Caption: Expanded networks of transport and signaling pathways. The relationships among the molecules involved in transport (a) and signaling pathways (b) are graphed as described in the text. Integrin-mediated signaling pathway derived by the canonical pathway algorithms of IPA (c). The node colors and shapes are described in figure 5.
Paper: Systems analysis of endothelial cell plasma membrane proteome of rat lung microvasculature. Yan Li, et al. Proteome Sci. 2011;9:15-15. PMC3080792, Figure 6
Pathway figure: Expanded networks of transport and signaling pathways
